MT-CO2: innate immunity interactions
Curated in InnateDB. Organism: Homo sapiens.

- ELANE interacts with MT-CO2 (physical association). two hybrid, PMID 19506020
- MT-CO2 interacts with CDK2 (physical association). coimmunoprecipitation, embryonic stem cell line, PMID 21319273; affinity chromatography technology, PMID 21319273